# hsa-miR-5689

Organism: Homo sapiens
Source: miRTarBase
Content: experimentally tested microRNA to target interactions; genes are those of the organism named

Weak evidence from HITS-CLIP, PMID 21572407 (1):
- CRPPA (CDP-L-ribitol pyrophosphorylase A)

Weak evidence from HITS-CLIP, PMID 23313552 (5):
- GFPT1 (glutamine--fructose-6-phosphate transaminase 1)
- MAU2 (MAU2 sister chromatid cohesion factor)
- OLA1 (Obg like ATPase 1)
- SLC12A6 (solute carrier family 12 member 6)
- SLC39A10 (solute carrier family 39 member 10)

Weak evidence from HITS-CLIP, PMID 23824327 (15):
P2RY1, KCNJ12, CCDC91, SOD2, SH3PXD2A, STX1B, MLXIP, BAMBI, CADM3, VAC14, ADAMTS4, POPDC2, SPOPL, CPSF6, ZDHHC17

Weak evidence from HITS-CLIP, PMID 24906430 (2):
ZBTB42, PRKX

Weak evidence from HITS-CLIP, PMID 27418678 (1):
- SCYL3 (SCY1 like pseudokinase 3)

Weak evidence from PAR-CLIP, PMID 20371350 (3):
ARF6, HIPK1, NPNT

Weak evidence from PAR-CLIP, PMID 21572407 (8):
AGO3, HSBP1, PPIL1, RCC2, SOCS5, TAF13, TSPAN3, VGLL2

Weak evidence from PAR-CLIP, PMID 22012620 (8):
ATXN7L1, DNAJB6, ETV5, KIAA0319L, PHC3, PRPF40A, QKI, SNTB2

Weak evidence from PAR-CLIP, PMID 23446348 (7):
ZNF703, RHOQ, AGPS, RC3H1, ACVR1B, ZNFX1, ZNF223

Weak evidence from PAR-CLIP, PMID 23592263 (4):
- WDR82P1 (WD repeat domain 82 pseudogene 1)
- PTK7 (protein tyrosine kinase 7 (inactive))
- MRPS23 (mitochondrial ribosomal protein S23)
- UHMK1 (U2AF homology motif kinase 1)

Weak evidence from PAR-CLIP, PMID 26701625 (3):
- LRRC59 (leucine rich repeat containing 59)
- RAB1B (RAB1B, member RAS oncogene family)
- HNRNPU (heterogeneous nuclear ribonucleoprotein U)

Weak evidence from PAR-CLIP, PMID 27292025 (1):
- YY1 (YY1 transcription factor)
